Menaquinone biosynthesis in Staphylococcus aureus (strain COL)

Class: Quinol/quinone metabolism

Member: 1,4-dihydroxy-2-naphthoyl-CoA synthase, gene menB (SACOL1054), UniProt Q5HH38, EC 4.1.3.36
  2-succinylbenzoyl-CoA + H(+) = 1,4-dihydroxy-2-naphthoyl-CoA + H2O [RHEA:26562] PMID:20643650
  Cofactors: hydrogencarbonate
  Evidence for the pathway: by sequence model
Member: o-succinylbenzoate synthase, gene menC (SACOL1843), UniProt A0A0H2WWB5, EC 4.2.1.113
  (1R,6R)-6-hydroxy-2-succinyl-cyclohexa-2,4-diene-1-carboxylate = 2-succinylbenzoate + H2O [RHEA:10196] PMID:24872444
  Cofactors: a divalent metal cation
  Function: Converts 2-succinyl-6-hydroxy-2,4-cyclohexadiene-1-carboxylate (SHCHC) to 2-succinylbenzoate (OSB) (PubMed:24872444). Does not show N-succinylamino acid racemase (NSAR) activity with N-succinyl-L-phenylglycine as substrate (PubMed:24872444).
  Evidence for the pathway: by sequence model
Member: 2-succinyl-5-enolpyruvyl-6-hydroxy-3-cyclohexene-1-carboxylate synthase, gene menD (SACOL1052), UniProt Q5HH40, EC 2.2.1.9
  isochorismate + 2-oxoglutarate + H(+) = 5-enolpyruvoyl-6-hydroxy-2-succinyl-cyclohex-3-ene-1-carboxylate + CO2 [RHEA:25593]
  Cofactors: Mg(2+), Mn(2+), thiamine diphosphate
  Function: Catalyzes the thiamine diphosphate-dependent decarboxylation of 2-oxoglutarate and the subsequent addition of the resulting succinic semialdehyde-thiamine pyrophosphate anion to isochorismate to yield 2-succinyl-5-enolpyruvyl-6-hydroxy-3-cyclohexene-1-carboxylate (SEPHCHC).
  Evidence for the pathway: by sequence model
Member: 2-succinylbenzoate--CoA ligase, gene menE (SACOL1844), UniProt Q5HEY2, EC 6.2.1.26
  2-succinylbenzoate + ATP + CoA = 2-succinylbenzoyl-CoA + AMP + diphosphate [RHEA:17009]
  Function: Converts 2-succinylbenzoate (OSB) to 2-succinylbenzoyl-CoA (OSB-CoA).
  Evidence for the pathway: by sequence model

Sub-pathway: menaquinol from 1,4-dihydroxy-2-naphthoate
Step 2 of 2: Demethylmenaquinone methyltransferase, gene menG (SACOL1511), UniProt Q5HFV2, EC 2.1.1.163
  a 2-demethylmenaquinol + S-adenosyl-L-methionine = a menaquinol + S-adenosyl-L-homocysteine + H(+) [RHEA:42640]
  Evidence for the pathway: by sequence model
